iIS312_Amastigote: Pyruvate Metabolism
Organism: Trypanosoma cruzi Dm28c
9 reactions and 9 genes.

1. Malic enzyme  NAD   mitochondrial, EC 1.1.1.38, 1.1.1.39
   L-Malate + NAD+ => CO2 + NADH + Pyruvate  (mitochondria)
   Genes: TCDM_00812
   Rhea 12655, 12654; KEGG R00214; MetaNetX MNXR101446

2. Pyruvatedehydrogenase(lipoamide)
   Pyruvate + Thiamine diphosphate => 2-(alpha-Hydroxyethyl)thiamine diphosphate + CO2  (mitochondria)
   Genes: TCDM_05264 Closed in the default model.

3. Pyruvate dehydrogenase (lipoamide), mitochondrial irreversible, EC 1.2.4.1
   2-(alpha-Hydroxyethyl)thiamine diphosphate + Lipoamide C8H15NOS2 <=> S-Acetyldihydrolipoamide + Thiamine diphosphate  (mitochondria)
   Genes: TCDM_03948
   MetaNetX MNXR102429

4. Pyruvatedehydrogenase(dihydrolipoamideS-acetyltransferase)
   S-Acetyldihydrolipoamide + CoA + H+ => Acetyl-CoA + Dihydrolipoamide C8H17NOS2  (mitochondria)
   Genes: TCDM_04684 or TCDM_04768

5. Acetatesuccinatecoatransferase
   Acetyl-CoA + Succinate => Acetate + Succinyl-CoA  (mitochondria)
   Genes: TCDM_01578 Closed in the default model.

6. Glycine cleavage complex  lipoamide   mitochondrial, EC 1.8.1.4
   Dihydrolipoamide C8H17NOS2 + NAD+ => H+ + Lipoamide C8H15NOS2 + NADH  (mitochondria)
   Genes: TCDM_10742
   Rhea 33059, 33060; KEGG R01698; MetaNetX MNXR100066 Closed in the default model.

7. L alanine transaminase  mitochondrial, EC 2.6.1.2
   L-Glutamate + Pyruvate => 2-Oxoglutarate + L-Alanine  (mitochondria)
   Genes: TCDM_05026
   Rhea 19453, 19455; KEGG R00258; MetaNetX MNXR95698

8. Malic enzyme (NAD), EC 1.1.1.38, 1.1.1.39
   L-Malate + NAD+ => CO2 + NADH + Pyruvate  (cytosol)
   Genes: TCDM_00813
   Rhea 12655, 12654; KEGG R00214; MetaNetX MNXR101446

9. L-alanine transaminase, EC 2.6.1.2
   L-Glutamate + Pyruvate => 2-Oxoglutarate + L-Alanine  (cytosol)
   Genes: TCDM_05026
   Rhea 19453, 19455; KEGG R00258; MetaNetX MNXR95698